# Spirapril Action Pathway (SMP0000156, PW000234)

Organism: Homo sapiens
Category: Metabolite Pathway / Drug Action

## Reactions and transport
1. Transport: Angiotensin-converting enzyme (ACE) => Angiotensin-converting enzyme (ACE)
2. Transport: Angiotensinogen (AGT) => Angiotensinogen (AGT)
3. Angiotensinogen (AGT) => Unknown + Angiotensin I; catalysed by Renin (REN); EC 3.4.23.15
4. Angiotensin I => Angiotensin II; catalysed by Angiotensin-converting enzyme (ACE)
5. Transport: Renin (REN) => Renin (REN)
6. Spirapril => Spiraprilat
7. Transport: Spiraprilat => Spiraprilat

## Regulation
Inhibition (-): spiraprilat inhibition of ACE; Angiotensin-converting enzyme (ACE); Spiraprilat

## Linked pathways
spiraprilat inhibition of ACE

## Proteins
Angiotensinogen (AGT, P01019); Angiotensin-converting enzyme (ACE, P12821); Renin (REN, P00797)

## Metabolites
Angiotensin I; Angiotensin II; Spirapril; Spiraprilat

## Summary
Spirapril (trade name: Renormax) belongs to the class of drugs known as angiotensin-converting enzyme (ACE) inhibitors and is used primarily to lower high blood pressure (hypertension). This drug can also be used in the treatment of congestive heart failure and type II diabetes. Spirapril is a prodrug which, following oral administration, undergoes biotransformation in vivo into its active form spiraprilat via cleavage of its ester group by the liver. Angiotensin-converting enzyme (ACE) is a component of the body's renin–angiotensin–aldosterone system (RAAS) and cleaves inactive angiotensin I into the active vasoconstrictor angiotensin II. ACE (or kininase II) also degrades the potent vasodilator bradykinin. Consequently, ACE inhibitors decrease angiotensin II concentrations and increase bradykinin concentrations resulting in blood vessel dilation and thereby lowering blood pressure.

## References
PMID 10499560, PMID 1649623, PMID 10769174, PMID 10969042, PMID 6324167, PMID 3530608, PMID 6391881, PMID 6089875, PMID 2924688, PMID 1692023, PMID 29190205, PMID 23886814, PMID 24459521, PMID 19427492